Ligand: AGT
Organism: Homo sapiens
Protein name: Angiotensinogen

Receptors in cell-cell communication lists:
AGTR1 (Type-1 angiotensin II receptor): listed by CellCall (via LIANA), CellChatDB (via LIANA), CellChatDB v2, CellPhoneDB (via LIANA), CellPhoneDB v5, CellTalkDB, ConnectomeDB2025, Guide to Pharmacology (via LIANA), HPMR (via LIANA), ICELLNET v2, LIANA consensus, LRdb, NicheNet v1, NicheNet v2, OmniPath ligrecextra, Pavlicev 2017, Ramilowski 2015, Raredon 2019, connectomeDB2020, iTALK; AGT signalling; secreted signaling; KEGG: hsa04080; Signaling by Angiotensinogen; ligand-receptor; secreted ligand; literature supported; stimulation; Vasoactive; PMID 15930094, 9797979, 10993080, 21464395, 10193788, 12006574, 17138938, 2775266, 37540598, 16597412, 17346243, 16189514
AGTR2 (Type-2 angiotensin II receptor): listed by Baccin 2019 (via LIANA), CellChatDB v2, CellPhoneDB (via LIANA), CellPhoneDB v5, CellTalkDB, ConnectomeDB2025, Guide to Pharmacology (via LIANA), HPMR (via LIANA), ICELLNET v2, LIANA consensus, LRdb, NicheNet v1, NicheNet v2, OmniPath ligrecextra, Pavlicev 2017, Ramilowski 2015, connectomeDB2020, iTALK; AGT signalling; secreted signaling; Signaling by Angiotensinogen; ligand-receptor; secreted ligand; literature supported; stimulation; PMID 20606419, 15930094, 9797979, 17138938, 8315512, 8185599, 21464395, 2775266, 7850406, 8242249, 37540598, 21542804, 31899086, 29967536
MAS1 (Proto-oncogene Mas): listed by Baccin 2019 (via LIANA), CellChatDB (via LIANA), CellChatDB v2, CellTalkDB, Cellinker (via LIANA), ConnectomeDB2025, EMBRACE (via LIANA), HPMR (via LIANA), LIANA consensus, LRdb, NicheNet v1, NicheNet v2, OmniPath ligrecextra, Ramilowski 2015, connectomeDB2020, iTALK; AGT signalling; secreted signaling; KEGG: hsa04080; secreted ligand; inferred from the human pair; literature supported; stimulation; PMID 26198319, 32196115, 12829792
LRP2 (Low-density lipoprotein receptor-related protein 2): listed by Baccin 2019 (via LIANA), CellTalkDB, Cellinker (via LIANA), ConnectomeDB2025, EMBRACE (via LIANA), HPMR (via LIANA), LIANA consensus, LRdb, NicheNet v1, NicheNet v2, OmniPath ligrecextra, Ramilowski 2015, Raredon 2019, connectomeDB2020, iTALK; secreted ligand; literature supported; stimulation; Vasoactive; PMID 15467006
ADRA2A (Alpha-2A adrenergic receptor): listed by CellTalkDB, LIANA consensus, LRdb, NicheNet v1, OmniPath ligrecextra; predicted; PMID 32196115
GRM7 (Metabotropic glutamate receptor 7): listed by CellTalkDB, LIANA consensus, LRdb, NicheNet v1, OmniPath ligrecextra; predicted; PMID 32196115
MTNR1A (Melatonin receptor type 1A): listed by CellTalkDB, LIANA consensus, LRdb, NicheNet v1, OmniPath ligrecextra; predicted; PMID 32196115
ENPEP (Glutamyl aminopeptidase): listed by CellTalkDB, LIANA consensus, LRdb; PMID 29900035
ACKR3 (Atypical chemokine receptor 3): listed by NicheNet v1; predicted
ADORA1 (Adenosine receptor A1): listed by NicheNet v1; predicted
ADORA3 (Adenosine receptor A3): listed by NicheNet v1; predicted
ADRA1A (Alpha-1A adrenergic receptor): listed by NicheNet v1; predicted
ADRA1B (Alpha-1B adrenergic receptor): listed by NicheNet v1; predicted
ADRA1D (Alpha-1D adrenergic receptor): listed by NicheNet v1; predicted
ADRA2B (Alpha-2B adrenergic receptor): listed by NicheNet v1; predicted
ADRA2C (Alpha-2C adrenergic receptor): listed by NicheNet v1; predicted
ANPEP (Aminopeptidase N): listed by NicheNet v1; predicted
APLNR (Apelin receptor): listed by NicheNet v1; predicted
ATP6AP2 (Renin receptor): listed by NicheNet v1; predicted
AVPR1A (Vasopressin V1a receptor): listed by NicheNet v1; predicted
AVPR1B (Vasopressin V1b receptor): listed by NicheNet v1; predicted
BDKRB1 (B1 bradykinin receptor): listed by NicheNet v1; predicted
BDKRB2 (B2 bradykinin receptor): listed by NicheNet v1; predicted
C3AR1 (C3a anaphylatoxin chemotactic receptor): listed by NicheNet v1; predicted
C5AR1 (C5a anaphylatoxin chemotactic receptor 1): listed by NicheNet v1; predicted
CASR (Extracellular calcium-sensing receptor): listed by NicheNet v1; predicted
CCKAR (Cholecystokinin receptor type A): listed by NicheNet v1; predicted
CCKBR (Gastrin/cholecystokinin type B receptor): listed by NicheNet v1; predicted
CCR1 (C-C chemokine receptor type 1): listed by NicheNet v1; predicted
CCR10 (C-C chemokine receptor type 10): listed by NicheNet v1; predicted
CCR2 (C-C chemokine receptor type 2): listed by NicheNet v1; predicted
CCR3 (C-C chemokine receptor type 3): listed by NicheNet v1; predicted
CCR4 (C-C chemokine receptor type 4): listed by NicheNet v1; predicted
CCR5 (C-C chemokine receptor type 5): listed by NicheNet v1; predicted
CCR6 (C-C chemokine receptor type 6): listed by NicheNet v1; predicted
CCR7 (C-C chemokine receptor type 7): listed by NicheNet v1; predicted
CCR8 (C-C chemokine receptor type 8): listed by NicheNet v1; predicted
CCR9 (C-C chemokine receptor type 9): listed by NicheNet v1; predicted
CHRM1 (Muscarinic acetylcholine receptor M1): listed by NicheNet v1; predicted
CHRM2 (Muscarinic acetylcholine receptor M2): listed by NicheNet v1; predicted
CHRM3 (Muscarinic acetylcholine receptor M3): listed by NicheNet v1; predicted
CHRM4 (Muscarinic acetylcholine receptor M4): listed by NicheNet v1; predicted
CHRM5 (Muscarinic acetylcholine receptor M5): listed by NicheNet v1; predicted
CNR1 (Cannabinoid receptor 1): listed by NicheNet v1; predicted
CNR2 (Cannabinoid receptor 2): listed by NicheNet v1; predicted
CXCR1 (C-X-C chemokine receptor type 1): listed by NicheNet v1; predicted
CXCR2 (C-X-C chemokine receptor type 2): listed by NicheNet v1; predicted
CXCR3 (C-X-C chemokine receptor type 3): listed by NicheNet v1; predicted
CXCR4 (C-X-C chemokine receptor type 4): listed by NicheNet v1; predicted
CXCR5 (C-X-C chemokine receptor type 5): listed by NicheNet v1; predicted
CXCR6 (C-X-C chemokine receptor type 6): listed by NicheNet v1; predicted
CYSLTR1 (Cysteinyl leukotriene receptor 1): listed by NicheNet v1; predicted
CYSLTR2 (Cysteinyl leukotriene receptor 2): listed by NicheNet v1; predicted
DRD2 (Dopamine receptor D2): listed by NicheNet v1; predicted
DRD3 (Dopamine receptor D3): listed by NicheNet v1; predicted
DRD4 (Dopamine receptor D4): listed by NicheNet v1; predicted
EDNRA (Endothelin-1 receptor): listed by NicheNet v1; predicted
EDNRB (Endothelin receptor type B): listed by NicheNet v1; predicted
F2R (Proteinase-activated receptor 1): listed by NicheNet v1; predicted
F2RL1 (Proteinase-activated receptor 2): listed by NicheNet v1; predicted
F2RL2 (Proteinase-activated receptor 3): listed by NicheNet v1; predicted
F2RL3 (Proteinase-activated receptor 4): listed by NicheNet v1; predicted
FFAR1 (Free fatty acid receptor 1): listed by NicheNet v1; predicted
FFAR2 (Free fatty acid receptor 2): listed by NicheNet v1; predicted
FFAR3 (Free fatty acid receptor 3): listed by NicheNet v1; predicted
FPR1 (N-formyl peptide receptor 1): listed by NicheNet v1; predicted
FPR2 (N-formyl peptide receptor 2): listed by NicheNet v1; predicted
GABBR1 (Gamma-aminobutyric acid type B receptor subunit 1): listed by NicheNet v1; predicted
GABBR2 (Gamma-aminobutyric acid type B receptor subunit 2): listed by NicheNet v1; predicted
GALR1 (Galanin receptor type 1): listed by NicheNet v1; predicted
GALR2 (Galanin receptor type 2): listed by NicheNet v1; predicted
GALR3 (Galanin receptor type 3): listed by NicheNet v1; predicted
GCGR (Glucagon receptor): listed by NicheNet v1; predicted
GHSR (Growth hormone secretagogue receptor type 1): listed by NicheNet v1; predicted
GNRHR (Gonadotropin-releasing hormone receptor): listed by NicheNet v1; predicted
GPER1 (G protein-coupled estrogen receptor 1): listed by NicheNet v1; predicted
GPR132 (Probable G protein-coupled receptor 132): listed by NicheNet v1; predicted
GPR17 (Uracil nucleotide/cysteinyl leukotriene receptor): listed by NicheNet v1; predicted
GPR18 (N-arachidonyl glycine receptor): listed by NicheNet v1; predicted
GPR4 (G protein-coupled receptor 4): listed by NicheNet v1; predicted
GPR55 (G protein-coupled receptor 55): listed by NicheNet v1; predicted
GPR65 (G protein-coupled receptor 65): listed by NicheNet v1; predicted
GPR68 (G protein-coupled receptor 68): listed by NicheNet v1; predicted
GPRC6A (G protein-coupled receptor family C group 6 member A): listed by NicheNet v1; predicted
GRM1 (Metabotropic glutamate receptor 1): listed by NicheNet v1; predicted
GRM2 (Metabotropic glutamate receptor 2): listed by NicheNet v1; predicted
GRM3 (Metabotropic glutamate receptor 3): listed by NicheNet v1; predicted
GRM4 (Metabotropic glutamate receptor 4): listed by NicheNet v1; predicted
GRM5 (Metabotropic glutamate receptor 5): listed by NicheNet v1; predicted
GRM6 (Metabotropic glutamate receptor 6): listed by NicheNet v1; predicted
GRM8 (Metabotropic glutamate receptor 8): listed by NicheNet v1; predicted
GRPR (Gastrin-releasing peptide receptor): listed by NicheNet v1; predicted
HCAR1 (Hydroxycarboxylic acid receptor 1): listed by NicheNet v1; predicted
HCAR2 (Hydroxycarboxylic acid receptor 2): listed by NicheNet v1; predicted
HCAR3 (Hydroxycarboxylic acid receptor 3): listed by NicheNet v1; predicted
HCRTR1 (Orexin/Hypocretin receptor type 1): listed by NicheNet v1; predicted
HCRTR2 (Orexin receptor type 2): listed by NicheNet v1; predicted
HRH1 (Histamine H1 receptor): listed by NicheNet v1; predicted
HRH3 (Histamine H3 receptor): listed by NicheNet v1; predicted
HRH4 (Histamine H4 receptor): listed by NicheNet v1; predicted
HTR1A (5-hydroxytryptamine receptor 1A): listed by NicheNet v1; predicted
HTR1B (5-hydroxytryptamine receptor 1B): listed by NicheNet v1; predicted
HTR1D (5-hydroxytryptamine receptor 1D): listed by NicheNet v1; predicted
HTR1F (5-hydroxytryptamine receptor 1F): listed by NicheNet v1; predicted
HTR2A (5-hydroxytryptamine receptor 2A): listed by NicheNet v1; predicted
HTR2B (5-hydroxytryptamine receptor 2B): listed by NicheNet v1; predicted
HTR2C (5-hydroxytryptamine receptor 2C): listed by NicheNet v1; predicted
HTR5A (5-hydroxytryptamine receptor 5A): listed by NicheNet v1; predicted
KISS1R (KiSS-1 receptor): listed by NicheNet v1; predicted
LPAR1 (Lysophosphatidic acid receptor 1): listed by NicheNet v1; predicted
LPAR2 (Lysophosphatidic acid receptor 2): listed by NicheNet v1; predicted
LPAR3 (Lysophosphatidic acid receptor 3): listed by NicheNet v1; predicted
LPAR4 (Lysophosphatidic acid receptor 4): listed by NicheNet v1; predicted
LPAR5 (Lysophosphatidic acid receptor 5): listed by NicheNet v1; predicted
LPAR6 (Lysophosphatidic acid receptor 6): listed by NicheNet v1; predicted
LTB4R (Leukotriene B4 receptor 1): listed by NicheNet v1; predicted
LTB4R2 (Leukotriene B4 receptor 2): listed by NicheNet v1; predicted
MCHR1 (Melanin-concentrating hormone receptor 1): listed by NicheNet v1; predicted
MTNR1B (Melatonin receptor type 1B): listed by NicheNet v1; predicted
NMBR (Neuromedin-B receptor): listed by NicheNet v1; predicted
NMUR1 (Neuromedin-U receptor 1): listed by NicheNet v1; predicted
NMUR2 (Neuromedin-U receptor 2): listed by NicheNet v1; predicted
NPBWR1 (Neuropeptides B/W receptor type 1): listed by NicheNet v1; predicted
NPFFR1 (Neuropeptide FF receptor 1): listed by NicheNet v1; predicted
NPFFR2 (Neuropeptide FF receptor 2): listed by NicheNet v1; predicted
NPSR1 (Neuropeptide S receptor): listed by NicheNet v1; predicted
NPY1R (Neuropeptide Y receptor type 1): listed by NicheNet v1; predicted
NPY2R (Neuropeptide Y receptor type 2): listed by NicheNet v1; predicted
NPY4R (Neuropeptide Y receptor type 4): listed by NicheNet v1; predicted
NPY5R (Neuropeptide Y receptor type 5): listed by NicheNet v1; predicted
NTSR1 (Neurotensin receptor type 1): listed by NicheNet v1; predicted
NTSR2 (Neurotensin receptor type 2): listed by NicheNet v1; predicted
OPN4 (Melanopsin): listed by NicheNet v1; predicted
OPRD1 (Delta-type opioid receptor): listed by NicheNet v1; predicted
OPRK1 (Kappa-type opioid receptor): listed by NicheNet v1; predicted
OPRL1 (Nociceptin receptor): listed by NicheNet v1; predicted
OPRM1 (Mu-type opioid receptor): listed by NicheNet v1; predicted
OXGR1 (2-oxoglutarate receptor 1): listed by NicheNet v1; predicted
OXTR (Oxytocin receptor): listed by NicheNet v1; predicted
P2RY1 (P2Y purinoceptor 1): listed by NicheNet v1; predicted
P2RY10 (Putative P2Y purinoceptor 10): listed by NicheNet v1; predicted
P2RY12 (P2Y purinoceptor 12): listed by NicheNet v1; predicted
P2RY13 (P2Y purinoceptor 13): listed by NicheNet v1; predicted
P2RY14 (P2Y purinoceptor 14): listed by NicheNet v1; predicted
P2RY2 (P2Y purinoceptor 2): listed by NicheNet v1; predicted
P2RY4 (P2Y purinoceptor 4): listed by NicheNet v1; predicted
P2RY6 (P2Y purinoceptor 6): listed by NicheNet v1; predicted
PROKR1 (Prokineticin receptor 1): listed by NicheNet v1; predicted
PROKR2 (Prokineticin receptor 2): listed by NicheNet v1; predicted
PTAFR (Platelet-activating factor receptor): listed by NicheNet v1; predicted
PTGDR2 (Prostaglandin D2 receptor 2): listed by NicheNet v1; predicted
PTGER1 (Prostaglandin E2 receptor EP1 subtype): listed by NicheNet v1; predicted
PTGER3 (Prostaglandin E2 receptor EP3 subtype): listed by NicheNet v1; predicted
PTGFR (Prostaglandin F2-alpha receptor): listed by NicheNet v1; predicted
QRFPR (Pyroglutamylated RF-amide peptide receptor): listed by NicheNet v1; predicted
REN (Renin): listed by NicheNet v2
RXFP3 (Relaxin-3 receptor 1): listed by NicheNet v1; predicted
RXFP4 (Relaxin-3 receptor 2): listed by NicheNet v1; predicted
S1PR1 (Sphingosine 1-phosphate receptor 1): listed by NicheNet v1; predicted
S1PR2 (Sphingosine 1-phosphate receptor 2): listed by NicheNet v1; predicted
S1PR3 (Sphingosine 1-phosphate receptor 3): listed by NicheNet v1; predicted
S1PR4 (Sphingosine 1-phosphate receptor 4): listed by NicheNet v1; predicted
S1PR5 (Sphingosine 1-phosphate receptor 5): listed by NicheNet v1; predicted
SSTR1 (Somatostatin receptor type 1): listed by NicheNet v1; predicted
SSTR2 (Somatostatin receptor type 2): listed by NicheNet v1; predicted
SSTR3 (Somatostatin receptor type 3): listed by NicheNet v1; predicted
SSTR4 (Somatostatin receptor type 4): listed by NicheNet v1; predicted
SSTR5 (Somatostatin receptor type 5): listed by NicheNet v1; predicted
SUCNR1 (Succinate receptor 1): listed by NicheNet v1; predicted
TACR1 (Substance-P receptor): listed by NicheNet v1; predicted
TACR2 (Substance-K receptor): listed by NicheNet v1; predicted
TACR3 (Neuromedin-K receptor): listed by NicheNet v1; predicted
TAS2R1 (Taste receptor type 2 member 1): listed by NicheNet v1; predicted
TAS2R10 (Taste receptor type 2 member 10): listed by NicheNet v1; predicted
TAS2R13 (Taste receptor type 2 member 13): listed by NicheNet v1; predicted
TAS2R14 (Taste receptor type 2 member 14): listed by NicheNet v1; predicted
TAS2R16 (Taste receptor type 2 member 16): listed by NicheNet v1; predicted
TAS2R3 (Taste receptor type 2 member 3): listed by NicheNet v1; predicted
TAS2R31 (Taste receptor type 2 member 31): listed by NicheNet v1; predicted
TAS2R38 (Taste receptor type 2 member 38): listed by NicheNet v1; predicted
TAS2R39 (Taste receptor type 2 member 39): listed by NicheNet v1; predicted
TAS2R4 (Taste receptor type 2 member 4): listed by NicheNet v1; predicted
TAS2R40 (Taste receptor type 2 member 40): listed by NicheNet v1; predicted
TAS2R41 (Taste receptor type 2 member 41): listed by NicheNet v1; predicted
TAS2R46 (Taste receptor type 2 member 46): listed by NicheNet v1; predicted
TAS2R60 (Taste receptor type 2 member 60): listed by NicheNet v1; predicted
TAS2R7 (Taste receptor type 2 member 7): listed by NicheNet v1; predicted
TBXA2R (Thromboxane A2 receptor): listed by NicheNet v1; predicted
TRHR (Thyrotropin-releasing hormone receptor): listed by NicheNet v1; predicted
UTS2R (Urotensin-2 receptor): listed by NicheNet v1; predicted
XCR1 (Chemokine XC receptor 1): listed by NicheNet v1; predicted